Polyphosphate metabolism in Komagataella pastoris
Subsystem of Irani2015 - Genome-scale metabolic model of P.pastoris N-glycosylation (BioModels BIOMD0000001096), a genome-scale metabolic model of Komagataella pastoris. It holds 8 reactions and 8 genes.

1. Glycerone phosphate phosphohydrolase
   H2O_H2O + Glycerone phosphate_C3H7O6P => Orthophosphate_H3O4P + Glycerone_C3H6O3  (vacuole)
   Genes: PAS_chr2-2_0084

2. ATP:polyphosphate phosphotransferase
   5.4 Orthophosphate_H3O4P + 5.4 ATP_C10H16N5O13P3 <=> 5.4 ADP_C10H15N5O10P2 + Polyphosphate530  (vacuole)
   Genes: (PAS_chr1-4_0017) or (PAS_chr2-2_0420) or (PAS_chr2-1_0668) Closed in the default model.

3. ATP:polyphosphate phosphotransferase
   24.5 Orthophosphate_H3O4P + 24.5 ATP_C10H16N5O13P3 <=> 24.5 ADP_C10H15N5O10P2 + Polyphosphate2400  (vacuole)
   Genes: (PAS_chr1-4_0017) or (PAS_chr2-2_0420) or (PAS_chr2-1_0668) Closed in the default model.

4. ATP:polyphosphate phosphotransferase
   66.3 Orthophosphate_H3O4P + 66.3 ATP_C10H16N5O13P3 <=> 66.3 ADP_C10H15N5O10P2 + Polyphosphate6500  (vacuole)
   Genes: (PAS_chr1-4_0017) or (PAS_chr2-2_0420) or (PAS_chr2-1_0668) Closed in the default model.

5. ATP:polyphosphate phosphotransferase
   313 Orthophosphate_H3O4P + 313 ATP_C10H16N5O13P3 <=> 313 ADP_C10H15N5O10P2 + Polyphosphate30700  (vacuole)
   Genes: (PAS_chr1-4_0017) or (PAS_chr2-2_0420) or (PAS_chr2-1_0668) Closed in the default model.

6. Glycerone phosphate phosphohydrolase
   H2O_H2O + Glycerone phosphate_C3H7O6P => Orthophosphate_H3O4P + Glycerone_C3H6O3  (cytosol)
   Genes: PAS_chr2-2_0034

7. diphosphate phosphohydrolase
   H2O_H2O + Diphosphate_H4O7P2 => 2 Orthophosphate_H3O4P + H+_H  (cytosol)
   Genes: (PAS_chr1-3_0028) or (PAS_chr1-3_0070) or (PAS_chr2-1_0101)

8. Polyphosphate polyphosphohydrolase
   409.2 H2O_H2O + Polyphosphate_(PHO3)n => 409.2 Orthophosphate_H3O4P  (vacuole)
   Genes: PAS_chr1-4_0017 Closed in the default model.